One subsystem of iYali, a genome-scale metabolic model of Yarrowia lipolytica: 8 reactions and 5 genes.

- chorismate + L-glutamine -> 4-amino-4-deoxychorismate + L-glutamate in the cytoplasm. 4-amino-4-deoxychorismate synthase (EC 2.6.1.85), encoded by YALI0A05379g. KEGG R01716. Reaction included due to orthology with S. cerevisiae gene, added by getModelFromHomology
- 7,8-dihydropteroate + ATP + L-glutamate -> ADP + dihydrofolic acid + H+ + phosphate in the cytoplasm. dihydrofolate synthase (EC 6.3.2.12), encoded by YALI0A10032g. PMID 11731153. KEGG R02237. Reaction included due to orthology with S. cerevisiae gene, added by getModelFromHomology
- ATP + L-glutamate + THF <-> 5,6,7,8-tetrahydrofolyl-L-glutamic acid + ADP + H+ + phosphate in the cytoplasm. tetrahydrofolate:L-glutamate gamma-ligase (ADP-forming) (EC 6.3.2.17), encoded by YALI0A10032g or YALI0E24497g. PMID 10799479, 21190580. KEGG R00942.
- 7,8-dihydroneopterin -> 2-amino-6-(hydroxymethyl)-7,8-dihydropteridin-4-ol + glycolaldehyde in the mitochondrion. dihydroneopterin aldolase (EC 2.5.1.15, 2.7.6.3, 4.1.2.25), encoded by YALI0A02541g. KEGG R03504. Reaction included due to orthology with S. cerevisiae gene, added by getModelFromHomology
- 2-amino-6-(hydroxymethyl)-7,8-dihydropteridin-4-ol + ATP -> (2-amino-4-hydroxy-7,8-dihydropteridin-6-yl)methyl trihydrogen diphosphate + AMP + H+ in the mitochondrion. 2-amino-4-hydroxy-6-hydroxymethyldihydropteridine diphosphokinase (EC 2.5.1.15, 2.7.6.3, 4.1.2.25), encoded by YALI0A02541g. KEGG R03503. Reaction included due to orthology with S. cerevisiae gene, added by getModelFromHomology
- (2-amino-4-hydroxy-7,8-dihydropteridin-6-yl)methyl trihydrogen diphosphate + 4-aminobenzoate -> 7,8-dihydropteroate + diphosphate in the mitochondrion. dihydropteroate synthase (EC 2.5.1.15, 2.7.6.3, 4.1.2.25), encoded by YALI0A02541g. KEGG R03067. Reaction included due to orthology with S. cerevisiae gene, added by getModelFromHomology
- 2-amino-6-(hydroxymethyl)-7,8-dihydropteridin-4-ol + 4-aminobenzoate -> 7,8-dihydropteroate + H2O in the mitochondrion. dihydropteroate synthase (EC 2.5.1.15, 2.7.6.3, 4.1.2.25), encoded by YALI0A02541g. KEGG R03066. Reaction included due to orthology with S. cerevisiae gene, added by getModelFromHomology
- GTP + H2O -> 7,8-dihydroneopterin 3'-triphosphate + formate + H+ in the cytoplasm. GTP cyclohydrolase I (EC 3.5.4.16), encoded by YALI0A10310g. KEGG R00424. Reaction included due to orthology and bidirectional BLAST with S. cerevisiae gene, added by getModelFromHomology

Subsystem: Folate biosynthesis